# SCF E3 ubiquitin ligase complex, FBXL7 variant
Organism: Homo sapiens
Complex Portal accession: CPX-2683
Also called: CRL1-FBXL7 complex; SCF-FBXL7 complex
Assembly: Heterotetramer

E3 ubiquitin ligase which catalyzes the transfer of ubiquitin from an E2 enzyme to a substrate bound to a substrate receptor by promoting the formation of an isopeptide bond between the Ub carboxy-terminus and specific lysine side chains on the substrate. SCF-FBXL7 target proteins include AURKA (O14965), required for normal spindle positioning during mitosis, BIRC5 (O15392), a component of the chromosome passage protein complex (CPX-116) which is essential for chromosome alignment and segregation during mitosis and cytokinesis and the SNAI1 (O95863) transcription factor. Ubiquitinates MYC (P01106) when phosphorylated at Thr-58 and Ser-62. May play a role in the regulation of apoptosis.

Properties: The cullin protein (CUL1) acts as an assembly factor that provides a scaffold for assembly of a RING box-domain protein (RBX1), the adaptor protein (SKP1) and a substrate receptor. CUL1 consists of an N-terminal helical region that adopts a long stalk-like structure and binds the SKP1-F box protein, and a C-terminal globular domain that binds RBX1. CUL1 binds the SKP1-F box protein complex through the N-terminal portion of its first cullin repeat interacting with both SKP1 and the F-box motif

Gene Ontology: regulation of apoptotic process (GO:0042981); SCF ubiquitin ligase complex (GO:0019005); SCF-dependent proteasomal ubiquitin-dependent protein catabolic process (GO:0031146); ubiquitin binding (GO:0043130); ubiquitin protein ligase activity (GO:0061630)

Components:
1. RBX1 (E3 ubiquitin-protein ligase RBX1, UniProt P62877), 1 copy
2. SKP1 (S-phase kinase-associated protein 1, UniProt P63208), 1 copy
3. CUL1 (Cullin-1, UniProt Q13616), 1 copy
4. FBXL7 (F-box/LRR-repeat protein 7, UniProt Q9UJT9), 1 copy

EC: 2.3.2.27
PDB structures: 1LDJ
Evidence: biological system reconstruction evidence based on paralogy evidence used in manual assertion (ECO:0005546)
References: PMID 35438057, PMID 25654763, PMID 11961546, PMID 35906197, PMID 15520277, PMID 33234069, PMID 34445249